sibD
Escherichia coli K-12 MG1655, RegulonDB 14.5

Location: 3194721-3194865, reverse strand
Promoter sequences: the transcription start is the capital letter

Genes in order:
1. sibD (b4447): small RNA SibD

Transcription units:
- sibD, from promoter sibDp (sigma70), start 0 from sibD, sequence agggatatgtgttaatgaaaccttcttgacgctgattttttttcaacctaaagtaaaggaAcaagggtgagggaggatttc. Strong evidence, PMID 18710431.
